3-5-Dihydroxy-Flavanones (cpd21993) in ModelSEED biochemistry

formula C15H4O4R8, charge 0, mass 256.0; SMILES *c1c(*)c(*)c2c(c1*)OC(c1c(*)c(O)c(*)c(O)c1*)C(*)C2=O

Synonyms: a 3',5'-dihydroxy isoflavanone

MetaCyc 3-5-Dihydroxy-Flavanones

Formed in:
- 2 NADPH + 2 O2 + 2 H+ + FLAVANONES <=> 2 H2O + 2 NADP + 3-5-Dihydroxy-Flavanones (rxn23457, EC 1.14.13.88)
- NADPH + O2 + 2 H+ + 3-Hydroxy-Flavanones <=> H2O + NADP + 3-5-Dihydroxy-Flavanones (rxn25061)
- O2 + Reduced flavin + 3-Hydroxy-Flavanones <=> H2O + Flavin + 3-5-Dihydroxy-Flavanones (rxn43848)
- 2 O2 + 2 Reduced flavin + FLAVANONES <=> 2 H2O + 2 Flavin + 3-5-Dihydroxy-Flavanones (rxn45008)